SynGO synapse annotation of Cd200
Organism: Mus musculus
Type: Gene Ontology causal activity model
Rationale: "We then used structured illumination microscopy (SIM) to assess whether CD200 colocalized with synaptic markers in vivo. Indeed, CD200 colocalized with both presynaptic marker vGlut2 and postsynaptic marker Homer in the P10 dorsal lateral geniculate nucleus of the thalamus (dLGN) (Figure S6G).". Experimental description: M&M: "For imaging endogenous CD200, we used wild-type (P5, P10 and P30) (female mice) C57Bl/6 mice obtained from Charles River Laboratories. For analysis of CD200 KO tissue, we used CD200 KO mice, and littermate control wild-type mice, generated by Jonathon Sedgwick (Schering-Plough) (Hoek et al., 2000) and kindly gifted to us by Agnes Vignery (Yale)." antibody: Goat anti-CD200, R+D systems, Cat# AF3355 RRID: AB_2073945
Gene products: Cd200

Annotated activities:
1. activity of Cd200 [PMID 27565350]
   occurs in: presynaptic active zone [PMID 27565350]